Receptor-ligand binding initiates the second proteolytic cleavage of Notch receptor
Signed pathway graph from Reactome. Organism: Homo sapiens.

- UniProt:P46531 NOTCH1 subunit 1722 2556 1722-2556 is released or formed from ADAM 10 metalloprotease (Zn cofactor), NTM-NEC1-Notch ligand complex
- Notch 1 ligand-bound fragment-Notch ligand complex is a complex of NTM-NEC1-Notch ligand complex
- Notch 2 ligand-bound fragment-Notch ligand complex is a complex of ADAM 10 metalloprotease (Zn cofactor), NTM-NEC2-Notch ligand complex
- NOTCH2 is released or formed from NTM-NEC2-Notch ligand complex
- Notch 3 ligand-bound fragment-Notch ligand complex is a complex of ADAM 10 metalloprotease (Zn cofactor), NTM-NEC3-Notch ligand complex
- NOTCH3 is released or formed from NTM-NEC3-Notch ligand complex
- Notch 4 ligand-bound fragment-Notch ligand complex is a complex of ADAM 10 metalloprotease (Zn cofactor), NTM-NEC4-Notch ligand complex
- NOTCH4 is released or formed from NTM-NEC4-Notch ligand complex

Genes (4): NOTCH1, NOTCH2, NOTCH3, NOTCH4